Pseudomonas aeruginosa UCBPP-PA14 (BioModels MODEL2106110001): Glycolysis / Gluconeogenesis
Organism: Pseudomonas aeruginosa UCBPP-PA14
18 reactions and 18 genes.

1. L-Lactate dehydrogenase (ubiquinone), EC 1.1.2.3
   L-Lactate + Ubiquinone-8 => Pyruvate + Ubiquinol-8  (cytosol)
   Genes: lldD or lldA
   Note: *PY 06/11/14 Changed rightarrow to rightarrow *JAB 04/16/14 - fixed ub8 ref; ASB 03/25/14 - tentative subsystem assignment; JAB 01/31/14 - switched reaction directionality to Lactate geq Pyruvate

2. L-Lactate dehydrogenase (ubiquinone)
   L-Lactate + Ubiquinone-9 => Ubiquinol-9 + Pyruvate  (cytosol)
   Genes: lldD or lldA
   Note: *PY 06/11/14 Changed rightarrow to rightarrow *JAB 04/16/14 - ub8gequb9 fix; ASB 03/25/14 - tentative subsystem assignment; JAB 01/31/14 - switched reaction directionality to Lactate geq Pyruvate

3. alcohol dehydrogenase (ethanol, ubq8)
   Acetaldehyde + Ubiquinol-8 => Ethanol + Ubiquinone-8  (cytosol)
   Genes: adhA or (exaA and exaB)
   Note: *ASB 03/28/14 - tentative subsystem assigment

4. Fructose-bisphosphate aldolase, EC 4.1.2.13
   D-fructose-1,6-bisphosphate <=> Glycerone-phosphate + Glyceraldehyde3-phosphate  (cytosol)
   Genes: fda

5. Triose-phosphate isomerase, EC 5.3.1.1
   Glyceraldehyde3-phosphate <=> Glycerone-phosphate  (cytosol)
   Genes: tpiA

6. glyceraldehyde-3-phosphate dehydrogenase (NADP), EC 1.2.1.13, 1.2.1.59
   H2O + NADP + Glyceraldehyde3-phosphate => NADPH + 2 H+ + 3-Phosphoglycerate  (cytosol)
   Genes: gapB or gapA
   Note: *JAB 06/25/14 - correct cofactor

7. Phosphoglycerate kinase, EC 2.7.2.3
   ATP + H+ + 3-Phosphoglycerate <=> ADP + 1,3-Bisphospho-D-glycerate  (cytosol)
   Genes: pgk

8. Glyceraldehyde-3-phosphate dehydrogenase, EC 1.2.1.12, 1.2.1.13, 1.2.1.59
   NAD + Phosphate + Glyceraldehyde3-phosphate <=> NADH + 1,3-Bisphospho-D-glycerate  (cytosol)
   Genes: gapA
   Note: *JAB 06/25/14 - correct cofactor

9. Phosphoglycerate mutase, EC 5.4.2.1, 5.4.2.12, 5.4.2.4
   2-Phospho-D-glycerate <=> 3-Phosphoglycerate  (cytosol)
   Genes: pgm

10. Hexokinase (D-fructose:ATP), EC 2.7.1.1, 2.7.1.4
   ATP + D-Fructose <=> ADP + D-fructose-6-phosphate  (cytosol)
   Genes: mtlZ

11. beta-D-Glucose 6-phosphate ketol-isomerase, EC 5.3.1.9
   beta-D-Glucose 6-phosphate <=> D-fructose-6-phosphate  (cytosol)
   Genes: pgi

12. Glucose-6-phosphate isomerase, EC 5.3.1.9
   D-glucose-6-phosphate <=> D-fructose-6-phosphate  (cytosol)
   Genes: pgi

13. Glucokinase, EC 2.7.1.1, 2.7.1.2
   ATP + D-Glucose => ADP + beta-D-Glucose 6-phosphate  (cytosol)
   Genes: glk
   Note: * JCT 02/17/14 I suggest that this reaction is irreversible

14. Hexokinase (D-glucose:ATP), EC 2.7.1.1, 2.7.1.2
   ATP + D-Glucose => ADP + D-glucose-6-phosphate  (cytosol)
   Genes: glk
   Note: * JCT 02/17/14 I suggest that this reaction is irreversible similar to rxn09502

15. phosphoglucomutase, EC 5.4.2.2, 5.4.2.5
   Glucose-1-phosphate <=> D-glucose-6-phosphate  (cytosol)
   Genes: algC
   Note: *JAB 02/21/14 - removed PA5131 during LPS synthesis curation

16. Enolase, EC 4.2.1.11
   2-Phospho-D-glycerate <=> H2O + Phosphoenolpyruvate  (cytosol)
   Genes: eno

17. Fructose-bisphosphatase, EC 3.1.3.11
   H2O + D-fructose-1,6-bisphosphate => Phosphate + H+ + D-fructose-6-phosphate  (cytosol)
   Genes: fbp
   Note: *JCT 02/17/14 Changed back to irreversible since the enzyme catalyzing the backward reaction is not present in Pseudomonas spp. // *JAB 01/18/14 - changed to reversible based on comparison with J2315 for peptidoglycan synthesis

18. Phosphoenolpyruvate carboxykinase, EC 4.1.1.49
   ATP + Oxaloacetate + H+ => ADP + CO2 + Phosphoenolpyruvate  (cytosol)
   Genes: pckA